Protein: CDC5L (cell division cycle 5 like)
Species: Homo sapiens
Database: PhosphoSitePlus regulatory sites
Protein type: DNA-binding; Motility/polarity/chemotaxis; RNA processing; RNA splicing; Spliceosome; Transcription factor
UniProt: Q99459

Modified sites with a known effect (2):
- T411 phosphorylation: TPNTVLStPFRTPSN | domain Myb_Cef | process: RNA splicing, altered | PMID 18583928
- T438 phosphorylation: PKPVINStPGRTPLR | domain Myb_Cef | process: RNA splicing, altered | PMID 18583928
